Induction, IKB inhibitory protein leads to Inhibition, Nuclear factor kappa B (NF-kB)
Key event relationship 386, AOP-Wiki
Upstream event: Induction, IKB inhibitory protein
Downstream event: Inhibition, Nuclear factor kappa B (NF-kB)

Part of:
- Glucocorticoid Receptor Activation Leading to Increased Disease Susceptibility (AOP 14)